Uridine
Canis lupus familiaris, Comparative Toxicogenomics Database, MeSH D014529

Effects on cell and tissue processes:
- [Polychlorinated Biphenyls affects uridine biosynthetic process] which results in decreased abundance of Uridine, in Brain (PMID 31195005)
- [[Polychlorinated Biphenyls co-treated with Phenobarbital] affects uridine biosynthetic process] which results in decreased abundance of Uridine, in Brain (PMID 31195005)
